pseudouridine degradation

2 reactions in ModelSEED biochemistry, ordered through shared intermediates.

1. uracil hydro-lyase (adding D-ribose 5-phosphate;pseudouridine-5'-phosphate-forming) (rxn00776): Uracil + ribose-5-phosphate <=> H2O + Pseudouridine 5'-phosphate. EC 3.2.-.-, 4.2.1.70; dG'0 -7.5 +/- 0.7 kcal/mol (eQuilibrator)
2. ATP:pseudouridine 5'-phosphotransferase (rxn02375): ATP + Pseudouridine <=> ADP + H+ + Pseudouridine 5'-phosphate. EC 2.7.1.83; dG'0 -2.7 +/- 0.4 kcal/mol (eQuilibrator)

Classes: Purine Nucleotide Degradation; Nucleoside and Nucleotide Degradation; Degradation/Utilization/Assimilation